holomycin biosynthetic gene cluster from Streptomyces clavuligerus ATCC 27064 (MIBiG BGC0000373)

Organism: Streptomyces clavuligerus ATCC 27064 (NCBI taxon 1901)
Biosynthetic class: NRPS, Type I
Locus: CM000913.1, positions 6204480-6222797
Annotation: completeness unknown, quality questionable.

Compounds
- holomycin: C7H6N2O2S2, 213.9871 Da; SMILES CC(=O)NC1=C2SSC=C2NC1=O; bioactivity: antibacterial, antifungal, antiviral, cytotoxic; database ids npatlas:NPA013565, pubchem:10262683

Genes, in cluster order
- SCLAV_5266 (EFG10339.1; 75 aa, + strand): Hypothetical protein
- SCLAV_5267 (EFG10340.1; 284 aa, - strand): Putative acetyltransferase
- SCLAV_5268 (EFG10341.1; 379 aa, - strand): Acyl-CoA dehydrogenase domain protein. predicted role: biosynthetic, additional; domains Acyl-CoA_dh_N, Acyl-CoA_dh_M, Acyl-CoA_dh_1
- SCLAV_5269 (EFG10342.1; 267 aa, - strand): Gramicidin S biosynthesis protein grsT. predicted role: biosynthetic, additional; domain order Thioesterase
- SCLAV_5270 (EFG10343.1; 557 aa, - strand): Glucose-methanol-choline oxidoreductase
- SCLAV_5271 (EFG10344.1; 1096 aa, - strand): Non-ribosomal peptide synthetase. predicted role: biosynthetic; domain order Heterocyclization - AMP-binding - PCP
- SCLAV_5272 (EFG10345.1; 201 aa, + strand): Lantibiotic biosynthesis protein, flavoprotein. predicted role: biosynthetic, additional; domains Flavoprotein
- SCLAV_5273 (EFG10346.1; 154 aa, + strand): Globin
- SCLAV_5274 (EFG10347.1; 490 aa, - strand): Putative transmembrane efflux protein. predicted role: transport
- SCLAV_5275 (EFG10348.1; 354 aa, - strand): Thioredoxin reductase. predicted role: biosynthetic, additional; domains Pyr_redox_2
- SCLAV_5276 (EFG10349.1; 256 aa, - strand): Thioesterase. predicted role: biosynthetic, additional; domain order Thioesterase
- SCLAV_5277 (EFG10350.1; 488 aa, - strand): condensation domain-containing protein. predicted role: biosynthetic, additional; domain order Condensation_DCL
- SCLAV_5278 (EFG10351.1; 931 aa, + strand): AmphRI-like transcriptional regulator. predicted role: regulatory

References: PMID 21041678